Reaction catalysed:
- (2E,6E)-farnesyl diphosphate = (+)-germacrene D + diphosphate
Rhea reactions: (2E,6E)-farnesyl diphosphate = (+)-germacrene D + diphosphate (RHEA:30427)
Cofactors recorded on its proteins: Mg(2+) (4), Mn(2+) (3), Co(2+) (1), Ni(2+) (1)
Pathways recorded on its proteins:
- Secondary metabolite biosynthesis; terpenoid biosynthesis (4)

Swiss-Prot proteins (4 in 3 organisms):
- Selaginella moellendorffii (Gemmiferous spikemoss) (Kungiselaginella moellendorffii): SELMODRAFT_412756 (D8RLD3)
- Zea mays (Maize): TPS10 (Q2NM15), TPS8 (Q29VN3)
- Zingiber officinale (Ginger) (Amomum zingiber): Q0VHD6

This is EC 4.2.3.77, (+)-germacrene D synthase.
Class: Lyases (EC 4.-.-.-) > Carbon-oxygen lyases (EC 4.2.-.-) > Acting on phosphates (EC 4.2.3.-)
Comments:
- The formation of (+)-germacrene D involves a 1,2-hydride shift whereas for (-)-germacrene D there is a 1,3-hydride shift (see EC 4.2.3.75).
